Sgms1: innate immunity interactions
Curated in InnateDB. Organism: Mus musculus.

Stat4 interacts with Sgms1 (transcriptional regulation; Sgms1 dna). chromatin immunoprecipitation array, CD4-positive helper T cell, PMID 19710469